roxarsone (and nitarsone) degradation III (MetaCyc pathway; reactions matched in BKMS-react)

-  (EC 1.7.99): roxarsone (III) + reduced two electron carrier + H+ = (3-amino-4-hydroxyphenyl)arsonous acid + oxidized electron carrier + H2O
   note: natural substrates, generic
   ids: MetaCyc RXN-22354
-  (EC 1.7.99): nitarsone (III) + reduced two electron carrier = (4-aminophenyl)arsonous acid + oxidized electron carrier + H2O
   note: natural substrates, generic
   ids: MetaCyc RXN-22356
- no enzyme assigned: (3-amino-4-hydroxyphenyl)arsonous acid = (3-amino-4-hydroxyphenyl)arsonous acid
   note: natural substrates
   ids: MetaCyc RXN-22355
- no enzyme assigned: (4-aminophenyl)arsonous acid = (4-aminophenyl)arsonous acid
   note: natural substrates
   ids: MetaCyc RXN-22357
Gene names in square brackets are Swiss-Prot proteins with that EC number.